MNXR176227: SoxCD

Reaction: 6 an oxidized c-type cytochrome (MNXM230) + SoxZY-S-Thiocysteine (MNXM681521) + 3 H2O (WATER) = 6 Cytochromes-C-Reduced (MNXM537) + SoxZY-Thiocysteine-Sulfate (MNXM681522)
Not balanced or not checked.
Compounds:
- an oxidized c-type cytochrome (MNXM230; metacycM:Cytochromes-C-Oxidized), C34H32FeN4O4S2*2, charge -1, SMILES [*]SC(C)C1=C(C)C2=CC3=C(C(C)S[*])C(C)=C4C=C5C(C)=C(CCC(=O)[O-])C6=[N+]5[Fe-]5(N7C(=CC1=[N+]25)C(C)=C(CCC(=O)[O-])C7=C6)N43
- SoxZY-S-Thiocysteine (MNXM681521; seedM:cpd28183)
- H2O (WATER; mnx:WATER), H2O, charge 0, SMILES [H]O[H]
- Cytochromes-C-Reduced (MNXM537; seedM:cpd26785), C34H32FeN4O4S2*2, charge -2, SMILES [*]SC(C)C1=C(C)C2=CC3=C(C(C)S[*])C(C)=C4C=C5C(C)=C(CCC(=O)[O-])C6=[N+]5[Fe-2]5(N2C1=CC1=C(C)C(CCC(=O)[O-])=C([CH+]6)N15)N43
- SoxZY-Thiocysteine-Sulfate (MNXM681522; seedM:cpd28184)

The same reaction in each source database:
- ModelSEED rxn22264 (SoxCD; RXN-11953.c): 3 H2O + 6 Cytochromes-C-Oxidized + SoxZY-S-Thiocysteine = 6 Cytochromes-C-Reduced + SoxZY-Thiocysteine-Sulfate
- ModelSEED rxn22265 (SoxCD; RXN-11953.p): 3 H2O + 6 Cytochromes-C-Oxidized + SoxZY-S-Thiocysteine = 6 Cytochromes-C-Reduced + SoxZY-Thiocysteine-Sulfate
